Relations of Homo sapiens PRMT5-AS1 in Comparative Toxicogenomics Database, through Pathway Commons

PRMT5-AS1 is affected by sodium arsenite [PMID 34032870].